EC 1.13.11.23: 2,3-dihydroxyindole 2,3-dioxygenase (BRENDA)
Reaction: 2,3-Dihydroxyindole + O2 = anthranilate + CO2
Class: Oxidoreductases > Acting on single donors with incorporation of molecular oxygen (oxygenases) > With incorporation of two atoms of oxygen
KEGG pathways: Tryptophan metabolism

Protein in uncultured bacterium: an aerobic Gram-positive coccus isolated from soil, grown on indole [Fujioka 1968]
Natural substrates and products in uncultured bacterium: 2,3-dihydroxyindole + O2 -> anthranilate + CO2 [Fujioka 1968]
Substrates and products in uncultured bacterium: 2,3-dihydroxyindole + O2 -> anthranilate + CO2 (with dihydroxyindole as the intermediate) [Fujioka 1968]
Inhibitors (-) in uncultured bacterium: 2,3-Dimercaptopropanol (47% inhibition at 1 mM, 59% inhibition at 5 mM) [Fujioka 1968]; ascorbic acid (30% inhibition at 1 mM) [Fujioka 1968]; catechol (45% inhibition at 1 mM) [Fujioka 1968]; o-phenanthroline (46% inhibition at 1 mM) [Fujioka 1968]
Specific activity in uncultured bacterium: 13 µmol/min/mg [Fujioka 1968]
pH optimum in uncultured bacterium: 8 [Fujioka 1968]
pH stability in uncultured bacterium: 6 (unstable below) [Fujioka 1968]; 7-9 (stable) [Fujioka 1968]; 10 (unstable above) [Fujioka 1968]
Storage in uncultured bacterium: -20°C, pH 7, 1 month [Fujioka 1968]
Purification in uncultured bacterium: using sonic extracts, protamine sulfate treatment, ammonium sulfate fractionation, treatment with alumina C-gamma gel and column chromatography on DEAE-cellulose [Fujioka 1968]

References:
[Fujioka 1968] Fujioka, M.; Wada, H. The bacterial oxidation of indole (1968), Biochim. Biophys. Acta, 158, 70-78.